KCNH5 (Homo sapiens): relations recorded in HumanCyc
The pairs below are inferred automatically from reactions and complexes. Any citations are for those, not for the pair itself.

KCNH5 catalyses a step that follows the step catalysed by SLC24A1.
KCNH5 catalyses a step that precedes the step catalysed by SLC24A1.
KCNH5 controls transport of the chemical potassium(1+) [PMID 9023774, 9230439, 9452476, 9831708, 10025409, 10219239 and 51 more].